Pathway figure: Analysis of Host Immunological Response of Adenovirus-Based COVID-19 Vaccines
Paper: Analysis of Host Immunological Response of Adenovirus-Based COVID-19 Vaccines. Suzan Farhang-Sardroodi, et al. Vaccines (Basel). 2021 Aug;9(8):861. PMC8402548, F1
Automatic matches of the figure's words to Homo sapiens gene names (unchecked): TH, APC2, IL6, IL10
Automatic matches of the figure's words to Mus musculus gene names (unchecked): epi, Th, Apc2, ag, Il6, Il10

Caption: Vaccine-induced immune activation pathway for an adenovirus vaccine. Faint background: The subsequent downstream of signaling pathways activated through adaptive immunity when SARS-CoV-2 enters the human cell. Highlighted compartments describe vector-based vaccine-induced immune system stimulation that is modeled explicitly in this study. The dashed arrows show implicit communications between cells and cytokines, and the only solid arrow indicates the production of antibodies by B-cells.
